Reaction: 3-Methoxyphenylglyoxal (MNXM164251) + glutathione (MNXM490899) = 3-Methoxy-S-mandelylglutathione (MNXM166192)
Not balanced or not checked.

The same reaction in each source database:
- SABIO-RK: Reduced glutathione + 3-Methoxyphenylglyoxal = 3-Methoxy-S-mandelylglutathione

Names: lactoylglutathione lyase
EC numbers: 4.4.1.5 (lactoylglutathione lyase)
Source identifiers: SABIO-RK 11870
MetaNetX MNXR130870
